CPX-3146 (SGD:S000217818)
Organism: Saccharomyces cerevisiae S288C
Type: Gene Ontology causal activity model

Annotated activities:
- CPX-3146 has DNA-directed RNA polymerase activity [PMID 21911502]
- CPX-3146 acts in mitochondrial transcription [PMID 21911502]
Other statements:
- CPX-3146 (located in mitochondrial nucleoid) [PMID 15692048]